# Leu_leader regulon

Organism: Vibrio splendidus LGP32
Source: RegPrecise 3
Regulator type: RNA regulatory element
Size: 4 genes in 1 operons
Method: comparative genomics reconstruction; positions are relative to the first gene's start codon

Regulated operons:
- leuA-leuB-leuC-leuD. Element: TCAAGAACTACACAA... at -128 (score 22.1). Genes: leuA (VS_0380): 2-isopropylmalate synthase (EC 2.3.3.13); leuB (VS_0379): 3-isopropylmalate dehydrogenase (EC 1.1.1.85); leuC (VS_0378): 3-isopropylmalate dehydratase large subunit (EC 4.2.1.33); leuD (VS_0377): 3-isopropylmalate dehydratase small subunit (EC 4.2.1.33).

Biological process: Branched-chain amino acid biosynthesis
Regulator family: RF00512
Regulog: Leu_leader - Vibrionales
